MNXR132853: tyrosinase

Reaction: methyl 3,4-dihydroxybenzoate (MNXM168331) + H2O (WATER) = methylparaben (MNXM61797) + H2O2 (MNXM732620)
Mass and charge balanced.
Compounds:
- methyl 3,4-dihydroxybenzoate (MNXM168331; chebi:132366), C8H8O4, charge 0, SMILES COC(=O)C1=CC(O)=C(O)C=C1
- H2O (WATER; mnx:WATER), H2O, charge 0, SMILES [H]O[H]
- methylparaben (MNXM61797; chebi:31835), C8H8O3, charge 0, SMILES COC(=O)C1=CC=C(O)C=C1
- H2O2 (MNXM732620; chebi:16240), H2O2, charge 0, SMILES [H]OO[H]
EC numbers: 1.14.18.1 (tyrosinase)

The same reaction in each source database:
- SABIO-RK 6655: H2O2 + Methylparaben = H2O + Methyl 3,4-dihydroxybenzoate
